RPSAP52 (Homo sapiens): relations recorded in Comparative Toxicogenomics Database
Pathway Commons computed the links between genes from records about chemicals. Many just mean that two genes share a chemical or a treatment in the cited papers.

RPSAP52 has its expression controlled by INS [PMID 28628672].
RPSAP52 is affected by 3-isobutyl-1-methyl-7H-xanthine [PMID 28628672]; Dasatinib [PMID 20579391]; acrylamide [PMID 32763439]; bisphenol A [PMID 28628672, 33670352]; bisphenol F [PMID 28628672]; dexamethasone [PMID 28628672]; indometacin [PMID 28628672]; methylisothiazolinone [PMID 31629900]; potassium chromate [PMID 22714537]; sodium arsenite [PMID 34032870].